Compound: 4-Hydroxyquinoline
KEGG compound C06343
Also called: Quinolin-4-ol

[Properties]
* Formula: C9H7NO
* Exact mass: 145.0528
* Mol weight: 145.16

[Reactions]
* 4-Hydroxyquinoline + Oxygen + NADH + H+ <=> Quinoline-3,4-diol + NAD+ + H2O (R05154, EC 1.14.13.62)

[Cross-references]
* CAS: 611-36-9
* PubChem: 8579
* ChEBI: 15815
* PDB-CCD: ES1[PDBj]
* J-GLOBAL: J7.017C
